Reaction: H+ + NADPH + 5alpha-Androstane-3alpha-ol-17-one <-> NADP+ + 5alpha-Androstane-3alpha,17beta-diol (SABIO-RK)
MetaNetX Reaction: MNXR144285
Rhea Reaction: 42159

Homo sapiens: With NAD(+) or NADP(+) as acceptor (EC 1.1.1).
  5alpha-Androstane-3alpha-ol-17-one + NADPH + H+ => 5alpha-Androstane-3alpha,17beta-diol + NADP+; rate law Michaelis-Menten; recombinant; pH 7, 25 °C; Vmax 7.983e-08 ± 1.267e-08 mol s^-1 g^-1, concentration(5alpha-Androstane-3alpha-ol-17-one) 3.75e-06 to 7.5e-05 M, kcat 0.003 s^-1, kcat/Km(5alpha-Androstane-3alpha-ol-17-one) 150 M^-1 s^-1, Km(5alpha-Androstane-3alpha-ol-17-one) 2.1e-05 ± 9.1e-06 M, concentration(NADPH) 0.0002 M
Homo sapiens: 3alpha(17beta)-hydroxysteroid dehydrogenase (NAD+) (EC 1.1.1.239).
  NADP+ + 5alpha-Androstane-3alpha,17beta-diol => 5alpha-Androstane-3alpha-ol-17-one + H+ + NADPH; rate law Michaelis-Menten; recombinant; pH 7, 25 °C; kcat 0.009667 ± 0.0008333 s^-1, concentration(NADP+) 0.0023 M, concentration(5alpha-Androstane-3alpha,17beta-diol) 2e-06 to 4e-05 M, Vmax 2.233e-07 ± 2e-08 mol s^-1 g^-1, Km(5alpha-Androstane-3alpha,17beta-diol) 1.91e-05 ± 3.2e-06 M, kcat/Km(5alpha-Androstane-3alpha,17beta-diol) 506.7 M^-1 s^-1
  NADP+ + 5alpha-Androstane-3alpha,17beta-diol => NADPH + H+ + 5alpha-Androstane-3alpha-ol-17-one; rate law Michaelis-Menten; recombinant; pH 7, 37 °C; concentration(5alpha-Androstane-3alpha,17beta-diol) 1.5e-06 to 3e-05 M, Vmax 1.408e-07 ± 3.833e-08 mol s^-1 g^-1, kcat 0.006167 ± 0.001667 s^-1, Km(5alpha-Androstane-3alpha,17beta-diol) 1.93e-05 ± 5e-06 M, concentration(NADP+) 0.0023 M, kcat/Km(5alpha-Androstane-3alpha,17beta-diol) 320 M^-1 s^-1
  5alpha-Androstane-3alpha,17beta-diol + NADP+ => 5alpha-Androstane-3alpha-ol-17-one + H+ + NADPH; recombinant; pH 7, 30 °C; concentration(NADP+) 0.0002 M, Km(5alpha-Androstane-3alpha,17beta-diol) 3.2e-05 ± 2e-06 M, concentration(5alpha-Androstane-3alpha,17beta-diol) 1e-06 to 4e-05 M, kcat 0.007833 s^-1
  NADP+ + 5alpha-Androstane-3alpha,17beta-diol => 5alpha-Androstane-3alpha-ol-17-one + NADPH + H+; rate law Competitive inhibition; recombinant; pH 7, 30 °C; concentration(Flufenamic acid) 5e-07 to 5e-05 M, concentration(5alpha-Androstane-3alpha,17beta-diol) 1e-06 to 4e-05 M, concentration(NADP+) 0.0002 M, Ki(Flufenamic acid) 1.4e-07 ± 1e-08 M
  NADP+ + 5alpha-Androstane-3alpha,17beta-diol => 5alpha-Androstane-3alpha-ol-17-one + H+ + NADPH; rate law Competitive inhibition; recombinant; pH 7, 30 °C; concentration(NADP+) 0.0002 M, Ki(Indomethacin) 2.7e-07 ± 1e-08 M, concentration(Indomethacin) 5e-07 to 5e-05 M, concentration(5alpha-Androstane-3alpha,17beta-diol) 1e-06 to 4e-05 M
  5alpha-Androstane-3alpha-ol-17-one + NADPH + H+ => 5alpha-Androstane-3alpha,17beta-diol + NADP+; rate law Mixed inhibition; recombinant; pH 7, 30 °C; Ki(Flufenamic acid) 4.4e-06 ± 3e-07 M, concentration(NADPH) 0.00015 M, concentration(Flufenamic acid) 5e-07 to 5e-05 M, Ki(Flufenamic acid) 3.1e-06 ± 5e-07 M, concentration(5alpha-Androstane-3alpha-ol-17-one) 2e-06 to 5e-05 M
  5alpha-Androstane-3alpha-ol-17-one + NADPH + H+ => 5alpha-Androstane-3alpha,17beta-diol + NADP+; rate law Mixed inhibition; recombinant; pH 7, 30 °C; concentration(5alpha-Androstane-3alpha-ol-17-one) 2e-06 to 5e-05 M, concentration(Indomethacin) 5e-07 to 5e-05 M, Ki(Indomethacin) 4.6e-06 ± 5e-07 M, concentration(NADPH) 0.00015 M, Ki(Indomethacin) 2.1e-06 ± 4e-07 M
  NADP+ + 5alpha-Androstane-3alpha,17beta-diol => NADPH + 5alpha-Androstane-3alpha-ol-17-one + H+; rate law Michaelis-Menten; recombinant; pH 7, 25 °C; kcat/Km(5alpha-Androstane-3alpha,17beta-diol) 100 M^-1 s^-1, kcat 0.0025 s^-1, Vmax 6.65e-08 ± 6e-09 mol s^-1 g^-1, Km(5alpha-Androstane-3alpha,17beta-diol) 2.72e-05 ± 4.2e-06 M, concentration(5alpha-Androstane-3alpha,17beta-diol) 3.75e-06 to 7.5e-05 M, concentration(NADP+) 0.002 M
  5alpha-Androstane-3alpha-ol-17-one + NADPH + H+ => NADP+ + 5alpha-Androstane-3alpha,17beta-diol; rate law Michaelis-Menten; recombinant; pH 7, 25 °C; kcat/Km(5alpha-Androstane-3alpha-ol-17-one) 700 M^-1 s^-1, concentration(NADPH) 0.0002 M, kcat 0.006167 s^-1, Km(5alpha-Androstane-3alpha-ol-17-one) 8.96e-06 ± 1.2e-06 M, Vmax 1.7e-07 ± 6.667e-09 mol s^-1 g^-1, concentration(5alpha-Androstane-3alpha-ol-17-one) 3.75e-06 to 7.5e-05 M
Homo sapiens: 3alpha(17beta)-hydroxysteroid dehydrogenase (NAD+) (EC 1.1.1.239), AKR1C3 (P42330). Source: Crystal structures of prostaglandin D(2) 11-ketoreductase (AKR1C3) in complex with the nonsteroidal anti-inflammatory drugs flufenamic acid and indomethacin (PMID 14996743).
  5alpha-Androstane-3alpha-ol-17-one + NADPH + H+ => NADP+ + 5alpha-Androstane-3alpha,17beta-diol; recombinant; pH 7, 30 °C; concentration(5alpha-Androstane-3alpha-ol-17-one) 2e-06 to 5e-05 M, Km(5alpha-Androstane-3alpha-ol-17-one) 1.59e-05 ± 4e-07 M, kcat 0.0085 s^-1, concentration(NADPH) 0.00015 M
Homo sapiens: 3alpha(17beta)-hydroxysteroid dehydrogenase (NAD+) (EC 1.1.1.239), AKR1C3 (P42330). Source: Expression and characterization of recombinant type 2 3 alpha-hydroxysteroid dehydrogenase (HSD) from human prostate: demonstration of bifunctional 3 alpha/17 beta-HSD activity and cellular distribution (PMID 9415401).
  5alpha-Androstane-3alpha,17beta-diol + NADP+ => 5alpha-Androstane-3alpha-ol-17-one + NADPH + H+; tissue prostate; rate law Michaelis-Menten; recombinant; pH 7, 25 °C; Km(5alpha-Androstane-3alpha,17beta-diol) 1.71e-05 ± 3.3e-06 M, kcat/Km(5alpha-Androstane-3alpha,17beta-diol) 203.3 M^-1 s^-1, concentration(5alpha-Androstane-3alpha,17beta-diol) 1.75e-06 to 3.5e-05 M, concentration(NADP+) 0.0023 M, kcat 0.0035 ± 0.0003333 s^-1, Vmax 8.05e-08 ± 9e-09 mol s^-1 g^-1
Homo sapiens: 3alpha(17beta)-hydroxysteroid dehydrogenase (NAD+) (EC 1.1.1.239), AKR1C3 (P42330). Source: Characteristics of a highly labile human type 5 17beta-hydroxysteroid dehydrogenase (PMID 9927279).
  5alpha-Androstane-3alpha,17beta-diol + NADP+ => 5alpha-Androstane-3alpha-ol-17-one + H+ + NADPH
Homo sapiens: estradiol 17beta-dehydrogenase (EC 1.1.1.62), AKR1C3 (P42330). Source: Selective serotonin reuptake inhibitors directly alter activity of neurosteroidogenic enzymes (PMID 10557352).
  5alpha-Androstane-3alpha,17beta-diol + NADP+ => NADPH + H+ + 5alpha-Androstane-3alpha-ol-17-one; tissue fetal brain; rate law Michaelis-Menten; recombinant; pH 8.9, 37 °C; Km(5alpha-Androstane-3alpha,17beta-diol) 1e-06 ± 3e-08 M, concentration(5alpha-Androstane-3alpha,17beta-diol) 1e-08 to 0.0001 M, concentration(NADP+) 0.002 M, Vmax 7.333e-08 ± 1.167e-09 mol s^-1 g^-1, Vmax/Km(5alpha-Androstane-3alpha,17beta-diol) 0.06667 l g^-1 s^-1
  NADP+ + 5alpha-Androstane-3alpha,17beta-diol => H+ + 5alpha-Androstane-3alpha-ol-17-one + NADPH; tissue fetal brain; rate law Michaelis-Menten; recombinant; pH 8.9, 37 °C; Vmax 4.85e-07 ± 1.55e-08 mol s^-1 g^-1, Km(5alpha-Androstane-3alpha,17beta-diol) 7.2e-06 ± 5e-08 M, concentration(5alpha-Androstane-3alpha,17beta-diol) 1e-08 to 0.0001 M, concentration(Fluoxetine) 5e-05 M, concentration(NADP+) 0.002 M, Vmax/Km(5alpha-Androstane-3alpha,17beta-diol) 0.06667 l g^-1 s^-1
  5alpha-Androstane-3alpha,17beta-diol + NADP+ => H+ + 5alpha-Androstane-3alpha-ol-17-one + NADPH; tissue fetal brain; rate law Michaelis-Menten; recombinant; pH 8.9, 37 °C; Km(5alpha-Androstane-3alpha,17beta-diol) 4.6e-07 ± 7e-08 M, concentration(Paroxetine) 5e-05 M, Vmax 3.7e-07 ± 2.5e-09 mol s^-1 g^-1, concentration(5alpha-Androstane-3alpha,17beta-diol) 1e-08 to 0.0001 M, concentration(NADP+) 0.002 M, Vmax/Km(5alpha-Androstane-3alpha,17beta-diol) 0.8333 l g^-1 s^-1
  NADP+ + 5alpha-Androstane-3alpha,17beta-diol => H+ + NADPH + 5alpha-Androstane-3alpha-ol-17-one; tissue fetal brain; rate law Michaelis-Menten; recombinant; pH 8.9, 37 °C; concentration(NADP+) 0.002 M, concentration(5alpha-Androstane-3alpha,17beta-diol) 1e-08 to 0.0001 M, Vmax 1.438e-07 ± 4e-09 mol s^-1 g^-1, concentration(Imipramine) 5e-05 M, Vmax/Km(5alpha-Androstane-3alpha,17beta-diol) 0.6667 l g^-1 s^-1, Km(5alpha-Androstane-3alpha,17beta-diol) 2.1e-07 ± 3e-08 M
Mus musculus: With NAD(+) or NADP(+) as acceptor (EC 1.1.1), Akr1c21 (Q91WR5). Source: Mouse liver dihydrodiol dehydrogenases. Identity of the predominant and a minor form with 17 beta-hydroxysteroid dehydrogenase and aldehyde reductase (PMID 3276326).
  H+ + NADPH + 5alpha-Androstane-3alpha-ol-17-one => 5alpha-Androstane-3alpha,17beta-diol + NADP+; tissue liver; pH 6, 25 °C; Vmax 1.367e-05 mol s^-1 g^-1, concentration(NADPH) 8e-05 M, Km(5alpha-Androstane-3alpha-ol-17-one) 9e-06 M
Rattus norvegicus: estradiol 17beta-dehydrogenase (EC 1.1.1.62), Akr1c1 (Q3MHS3). Source: Molecular cloning of a novel type of rat cytoplasmic 17beta-hydroxysteroid dehydrogenase distinct from the type 5 isozyme (PMID 16788056).
  5alpha-Androstane-3alpha,17beta-diol + NADP+ => NADPH + 5alpha-Androstane-3alpha-ol-17-one + H+; tissue liver; rate law Michaelis-Menten; recombinant; pH 7.4, 25 °C; kcat 0.14 s^-1, kcat/Km(5alpha-Androstane-3alpha,17beta-diol) 7333 M^-1 s^-1, Km(5alpha-Androstane-3alpha,17beta-diol) 1.9e-05 M, concentration(NADP+) 0.001 M